MNXR166517: reaction in the MetaNetX namespace

Reaction: NADH + H(+) + 2-dehydro-L-idonate = L-idonate + NAD(+)
Mass and charge balanced.
Compounds:
- NADH (MNXM10; chebi:57945), C21H27N7O14P2, charge -2, SMILES NC(=O)C1=CN([C@@H]2O[C@H](COP(=O)([O-])OP(=O)([O-])OC[C@H]3O[C@@H](N4C=NC5=C4N=CN=C5N)[C@H](O)[C@@H]3O)[C@@H](O)[C@H]2O)C=CC1
- H(+) (MNXM1; mnx:PROTON), H, charge 1, SMILES [H+]
- 2-dehydro-L-idonate (MNXM2177; chebi:36602), C6H9O7, charge -1, SMILES O=C([O-])C(=O)[C@@H](O)[C@H](O)[C@@H](O)CO
- L-idonate (MNXM1565; chebi:17796), C6H11O7, charge -1, SMILES O=C([O-])[C@H](O)[C@@H](O)[C@H](O)[C@@H](O)CO
- NAD(+) (MNXM8; chebi:57540), C21H26N7O14P2, charge -1, SMILES NC(=O)C1=CC=C[N+]([C@@H]2O[C@H](COP(=O)([O-])OP(=O)([O-])OC[C@H]3O[C@@H](N4C=NC5=C4N=CN=C5N)[C@H](O)[C@@H]3O)[C@@H](O)[C@H]2O)=C1

The same reaction in each source database:
- Rhea 27818: L-idonate + NAD(+) = 2-dehydro-L-idonate + NADH + H(+)
